GGPS1: innate immunity interactions
Curated in InnateDB. Organism: Homo sapiens.

ATOX1 interacts with GGPS1 (physical association). two hybrid, PMID 25416956
EGR1 interacts with GGPS1 (physical association; GGPS1 dna). chromatin immunoprecipitation assay, prostate cancer cell line, PMID 19032775